PAAF1: innate immunity interactions
Curated in InnateDB. Organism: Homo sapiens.

FADS1 physically associates with PAAF1 (physical association). anti tag coimmunoprecipitation, epithelial cell, embryonic kidney cell line, PMID 17353931